# BEE1, transcription factor BEE 1 (Arabidopsis thaliana)

Lipid-related gene in the LIPID MAPS Proteome Database (LMP011361). Gene ID 838421. UniProt Q8GZ13.

Synonyms: BR enhanced expression 1; F15H18.11; F15H18_11
Alternate names: transcription factor BEE 1
Disruption Phenotype: No visible phenotype. Redundant with BEE2 and BEE3. {ECO:0000269 PubMed:12454087}.
Function: Positive regulator of brassinosteroid signaling. {ECO:0000269 PubMed:12454087}.
Induction: Induced by brassinosteroid, auxin, ethylene and cytokinin, and repressed by abscisic acid. Insensitive to gibberellic acid. {ECO:0000269 PubMed:12454087}.
Similarity: Contains 1 bHLH (basic helix-loop-helix) domain. {ECO:0000255 PROSITE-ProRule:PRU00981}.
Subcellular Location: Nucleus {ECO:0000305}.
Domains: Myc-type, basic helix-loop-helix (bHLH) domain